Pathway: myo-inositol degradation into acetyl-CoA
Organism: Bacillus cereus (strain ATCC 14579 / DSM 31 / CCUG 7414 / JCM 2152 / NBRC 15305 / NCIMB 9373 / NCTC 2599 / NRRL B-3711)

Class: Polyol metabolism

Sub-pathway: acetyl-CoA from myo-inositol
Step 7 of 7: Malonate-semialdehyde dehydrogenase, gene iolA (BC_2290), UniProt Q81DR5, EC 1.2.1.27
  3-oxopropanoate + NAD(+) + CoA + H2O => hydrogencarbonate + acetyl-CoA + NADH + H(+) [RHEA:76615]
  2-methyl-3-oxopropanoate + NAD(+) + CoA + H2O => propanoyl-CoA + hydrogencarbonate + NADH + H(+) [RHEA:20804]
  Evidence for the pathway: by sequence model
